Reaction: L-citrulline (MNXM732471) [side 1] + L-cysteine (MNXM738068) [side 2] = L-citrulline (MNXM732471) [side 2] + L-cysteine (MNXM738068) [side 1]
Mass and charge balanced. Transport between compartments.
Compounds:
- L-citrulline (MNXM732471; chebi:57743), C6H13N3O3, charge 0, SMILES NC(=O)NCCC[C@H]([NH3+])C(=O)[O-]
- L-cysteine (MNXM738068; chebi:35235), C3H7NO2S, charge 0, SMILES [NH3+][C@@H](CS)C(=O)[O-]

The same reaction in each source database:
- BiGG: L-Citrulline [cytosol] + L-Cysteine [extracellular] = L-Cysteine [cytosol] + L-Citrulline [extracellular]

Names: Amino Acid-Polyamine-Organocation (APC)
EC numbers: 2.A.3.8.15
Source identifiers: BiGG r2064
MetaNetX MNXR105973
